# MRC1
Organism: Homo sapiens
Identifier: P22897
Protein name: Macrophage mannose receptor 1

Regulation collected from pathway and interaction resources:
1. PTPRC (Receptor-type tyrosine-protein phosphatase C) acts on MRC1 [CellChatDB, CellPhoneDB, connectomeDB2020; PMID 10575006, 27601670]
2. CHEK2 (Serine/threonine-protein kinase Chk2) acts on MRC1 [HPRD, PhosphoPoint; PMID 11715017]
3. FOXO1 (Forkhead box protein O1) induces transcription of MRC1 [TFactS; PMID 17254969]
4. STAT6 (Signal transducer and activator of transcription 6) induces transcription of MRC1 [SIGNOR; PMID 20508200]
5. Transcription factors without a cited paper, each induces transcription of MRC1: SPI1 [TFactS]

Intercellular roles and location: adhesion, cell adhesion, cell surface, cell surface ligand, extracellular, intracellular, plasma membrane, plasma membrane transmembrane, receptor, transmembrane, transmembrane predicted